SET-binding protein
KEGG ortholog K23217
Symbol: SETBP1

Diseases
Autosomal dominant intellectual developmental disorder (H00773)
Schinzel-Giedion midface retraction syndrome (H00922)
Myelodysplastic/myeloproliferative neoplasms (H02410)
Atypical chronic myeloid leukemia (H02412)

Functional classification
KEGG Orthology (KO) > Brite Hierarchies > Protein families: genetic information processing > Chromosome and associated proteins
Chromosome and associated proteins > Eukaryotic type > Histone modification proteins > Other histone modification proteins

Genes in model organisms
Homo sapiens (human): SETBP1
Mus musculus (house mouse): Setbp1
Rattus norvegicus (rat): Setbp1
Danio rerio (zebrafish): setbp1

References
Minakuchi M et al. Identification and characterization of SEB, a novel protein that binds to the acute undifferentiated leukemia-associated protein SET. Eur J Biochem 268:1340-51 (2001) doi:10.1046/j.1432-1327.2001.02000.x
